JUN (Homo sapiens): relations recorded in NCI Pathway Interaction Database
These relations were computed from reaction records, so a cited paper may support only one of the underlying steps.

JUN has its phosphorylation controlled by CSNK2A1 [PMID 1516134, 1846781, 7600582, 7744008, 7992057, 9184210 and 38 more].